Model for HAMP- and PAMP-induced signalling pathway
Host-derived signals activate plant innate immunity. Roberta Galletti, et al. Plant Signal Behav. 2009 Jan;4(1):33-34. PMC2634066, F1

Model for HAMP- and PAMP-induced signalling pathway. The perception of OGs by their receptor/s or Flg22 by FLS2 activates AtMPK3 and AtMPK6 that subsequently trigger gene expression and AtrbohD-mediated ROS production, callose accumulation and other defence responses. Responses activated independently of ROS (such as PAD3 expression) are required for resistance against Botrytis cinerea, whereas ROS-dependent responses restrict bacterial growth.
